Type: protein
Organism: Homo sapiens

Targets:
- [this protein] up-regulates IFNLR1 by binding. PMID 12469119
- [this protein] up-regulates IL10RB by binding. PMID 12469119

Regulator: IFNL2
Identifier: Q8IZJ0
Protein name: Interferon lambda-2